# Bupranolol Action Pathway (SMP0124520, PW126001)

Organism: Homo sapiens
Category: Drug Action

## Summary
Bupranolol is a non cardioselective beta blocker similar to propranolol. It can be administered orally, where it passes through hepatic portal circulation, and enters the bloodstream and travels to act on cardiomyocytes. In bronchial and vascular smooth muscle, bupranolol can compete with epinephrine for beta-2 adrenergic receptors. By competing with catecholamines for adrenergic receptors, it inhibits sympathetic stimulation of the heart. The reduction of neurotransmitters binding to beta receptor proteins in the heart inhibits adenylate cyclase type 1. Because adenylate cyclase type 1 typically activates cAMP synthesis, which in turn activates PKA production, which then activates SRC and nitric oxide synthase, its inhibition causes the inhibition of cAMP, PKA, SRC and nitric oxide synthase signaling. Following this chain of reactions, we see that the inhibition of nitric oxide synthase reduces nitric oxide production outside the cell which results in vasoconstriction. On a different end of this reaction chain, the inhibition of SRC in essence causes the activation of Caspase 3 and Caspase 9. This Caspase cascade leads to cell apoptosis. The net result of all these reactions is a decreased sympathetic effect on cardiac cells, causing the heart rate to slow and arterial blood pressure to lower; thus, bupranolol administration and binding reduces resting heart rate, cardiac output, afterload, blood pressure and orthostatic hypotension. By prolonging diastolic time, it can prevent re-infarction. One potentially less than desirable effect of non-selective beta blockers like bupranolol is the bronchoconstrictive effect exerted by antagonizing beta-2 adrenergic receptors in the lungs. Clinically, it is used to increase atrioventricular block to treat supraventricular dysrhythmias. Bupranolol also reduce sympathetic activity and is used to treat hypertension, angina, migraine headaches, and hypertrophic subaortic stenosis.

## Proteins
Tropomyosin alpha-1 chain (TPM1, P09493); Tropomyosin beta chain (TPM2, P07951); Beta-1 adrenergic receptor (ADRB1, P08588); Ryanodine receptor 2 (RYR2, Q92736); cAMP-dependent protein kinase type I-alpha regulatory subunit (PRKAR1A, P10644); Sodium/calcium exchanger 1 (SLC8A1, P32418); Sarcoplasmic/endoplasmic reticulum calcium ATPase 2 (ATP2A2, P16615); cAMP-dependent protein kinase catalytic subunit alpha (PRKACA, P17612)

## Compounds and other labels in the diagram
Activation; Adenosine diphosphate; Adenosine triphosphate; Bupranolol; Calcium; Epinephrine; Phosphate; Propranolol; Sodium; Troponin; Water

## References
PMID 26456674, PMID 12922943, PMID 29126136, PMID 10441323, PMID 10441324, PMID 2844796, PMID 1374913, PMID 11241183, PMID 14702039, PMID 15046072, PMID 8809036